Organism: Homo sapiens
Source: Wang, function

Members (14):
- DUSP1, DUSP10, PPM1A, PPM1F, PPP1CC, PPP1R12B, PPP2R5C, PPP3R1, PPP5C, PTPN1, PTPN11, PTPN5, PTPRA, SH3KBP1

Category: Phosphatase